Relations of Homo sapiens SETSIP in Comparative Toxicogenomics Database, through Pathway Commons

SETSIP is affected by 17beta-estradiol [PMID 31614463]; Delta(9)-tetrahydrocannabinol [PMID 29691375]; N(alpha)-methyl-L-tryptophan [PMID 31054353]; cadmium dichloride [PMID 26472689].